Nitrogen Dioxide
organism not stated, Comparative Toxicogenomics Database, MeSH D009585

Nitrogen Dioxide results in increased expression of protein:
- ANXA2 (PMID 9165304)
- HSPA5 (PMID 8818631)

Nitrogen Dioxide results in increased oxidation of protein:
- RHOA (PMID 17128987)

Nitrogen Dioxide results in decreased activity of protein:
- TH (PMID 12771134)
